MetaCyc pathway: 3-phosphoinositide biosynthesis

9 reactions in ModelSEED biochemistry, ordered through shared intermediates.

1. rxn17715 | cytidine diphosphoglyceride-inositol phosphatidyltransferase | L-Inositol + CDPDIACYLGLYCEROL <=> CMP + H+ + L-1-phosphatidyl-inositols | EC 2.7.8.11
2. rxn16849 | type III phosphoinositide 3-kinase | ATP + L-1-phosphatidyl-inositols <=> ADP + H+ + CPD-177 | EC 2.7.1.137
3. rxn17668 | phosphatidylinositol 3-phosphate 5-kinase | ATP + CPD-177 <=> ADP + H+ + 1-PHOSPHATIDYL-1D-MYO-INOSITOL-35-BISPH | EC 2.7.1.150
4. rxn21236 | RXN-10938.c | H2O + 1-PHOSPHATIDYL-1D-MYO-INOSITOL-35-BISPH <=> Phosphate + CPD-177 | EC 3.1.3.-
5. rxn35671 | cytidine diphosphoglyceride-inositol phosphatidyltransferase | L-Inositol + CDP-1,2-dipalmitoylglycerol <=> CMP + H+ + dipalmitoyl-L-1-phosphatidyl-inositol | EC 2.7.8.11
6. rxn16850 | type II phosphatidylinositol kinase | ATP + L-1-phosphatidyl-inositols <=> ADP + H+ + CPD-1108 | EC 2.7.1.67
7. rxn17671 | C2-domain-containing phosphoinositide 3-kinase | ATP + CPD-1108 <=> ADP + H+ + 1-PHOSPHATIDYL-1D-MYO-INOSITOL-34-BISPH | EC 2.7.1.154
8. rxn17670 | phosphatidylinositol-4,5-bisphosphate 3-kinase | ATP + PHOSPHATIDYL-MYO-INOSITOL-45-BISPHOSPHA <=> ADP + H+ + PHOSPHATIDYLINOSITOL-345-TRIPHOSPHATE | EC 2.7.1.153
9. rxn17676 | 1-phosphatidylinositol-4-phosphate 5-kinase | ATP + CPD-1108 <=> ADP + H+ + PHOSPHATIDYL-MYO-INOSITOL-45-BISPHOSPHA | EC 2.7.1.68

Classes: Cyclitol Biosynthesis; Sugar Alcohol Biosynthesis; Sugar Derivative Biosynthesis; Phospholipid Biosynthesis; Fatty Acid and Lipid Biosynthesis; Secondary Metabolite Biosynthesis

Contained in: superpathway of inositol phosphate compounds

Contains: phosphatidylinositol biosynthesis II (eukaryotes)